Organism: Xanthomonas axonopodis pv. citri str. 306
Source: RegPrecise 3
Regulator type: Transcription factor
Size: 6 genes in 1 operons
Method: comparative genomics reconstruction; positions are relative to the first gene's start codon

Regulated operons:
Operon mdcA-mdcC-mdcD-mdcE-mdcG-mdcB
  Sites: ATAATTACGATGTAATTAC at -55 (score 6.7); GTAATTACTTTGACATTAC at -44 (score 5.1)
  mdcA (XAC0560): Malonate decarboxylase alpha subunit
  mdcC (XAC0561): Malonate decarboxylase delta subunit
  mdcD (XAC0562): Malonate decarboxylase beta subunit
  mdcE (XAC0563): malonate decarboxylase subunit, involved in the stability of the enzyme complex
  mdcG (XAC0564): malonate decarboxylase subunit, Holo-ACP synthase
  mdcB (XAC0565): Triphosphoribosyl-dephospho-CoA synthetase (EC 2.7.8.25)

Regulon: MlnR regulon
Biological process: Malonate metabolism
Regulator family: GntR/Others
Regulator locus tag: XAC0568
Regulog: MlnR - Xanthomonadales
